Organism: Danio rerio
Source: miRTarBase
Content: experimentally tested microRNA to target interactions; genes are those of the organism named

Repressed targets with strong evidence (8):
- hspd1 (heat shock protein family D (Hsp60) member 1): Immunocytochemistry, In situ hybridization, Luciferase reporter assay, qRT-PCR, Western blot (site ACGAUGUCAACCUACUGCUUUA, ACGAUGUCAACCUAAUGAAAUA); PMID 20935637
- pou5f3 (POU domain, class 5, transcription factor 3): Western blot (site CCGCCGUCACAAUAUCACCUCA, AAGCGCAUCACUCUGGGCUUCA); Western blot, Other; PMID 20935637
- trim71 (tripartite motif containing 71, E3 ubiquitin protein ligase): GFP reporter assay, Northern blot, Western blot; PMID 15585662
- lin28ab (lin-28 RNA binding posttranscriptional regulator Ab): Western blot; PMID 20935637
- mycb (MYC proto-oncogene, bHLH transcription factor b): Western blot (site UUAUACAAUUCACACUGCCUCA, UUUCAUUUUACUGUUGGCCUUA); PMID 20935637
- myca (MYC proto-oncogene, bHLH transcription factor a): Western blot (site AACAGUUAAAACACAGGCUUCA, GACGUGGUCAGCCAGAGCUUCA); PMID 20935637
- ascl1a (achaete-scute family bHLH transcription factor 1a): Western blot (site AAGAACACAAAGCACUGCUUUG ); PMID 20935637
- pax6b (paired box 6b): Western blot (site GGCGGUGGAGCAGAAUGCCUCA, AUUCCCAUCAGCAGCAGCUUCA ); PMID 20935637

Tested and not found to be a functional target (1):
- klf17 (KLF transcription factor 17): Western blot; PMID 20935637

microRNA: dre-let-7a
